# Vesicle membrane
Organism: Homo sapiens
Source: Membranome, membrane

Members (57):
- ABHD1, ABHD14A, ABHD3, ATP6AP1, C1GALT1C1, CALY, CCDC136, CLIC4, CUZD1, DBH, DYSF, EPHX4, EQTN, FAM151A, FER1L6, LVRN, MALRD1, MPEG1, MYOF, NPDC1, OTOF, PAM, PCSK4, PTPRN2, RARRES1, RNF149, SPACA1, SPACA3, SPACA6, STX1A, STX1B, STX8, SYBU, SYT1, SYT10, SYT11, SYT12, SYT13, SYT14, SYT2, SYT3, SYT4, SYT5, SYT6, SYT7, SYT8, SYT9, TMED2, TMEM52B, TMEM95
- VAMP1, VAMP2, VAMP4, VAMP7, VAMP8, VOPP1, VTI1A